CTDNEP1
Type: protein
Organism: Homo sapiens
Identifier: O95476
Protein name: CTD nuclear envelope phosphatase 1

Targets:
CTDNEP1 up-regulates BMPR1A by binding. PMID 17141153
CTDNEP1 down-regulates BMPR2 by binding. PMID 17141153
CTDNEP1 up-regulates the activity of LPIN1 by dephosphorylation at Ser106. PMID 17420445